Relations of Homo sapiens HDLBP in PhosphoSitePlus, through Pathway Commons

HDLBP has its phosphorylation controlled by CHEK1 [PMID 21851590, 23186163, 24719451, 27251275].